# Avenanthramide C
KEGG compound C22372
Also called: 2-[(2E)-3-(3,4-Dihydroxyphenyl)prop-2-enamido]-5-hydroxybenzoate

[Properties]
- Formula: C16H13NO6
- Exact mass: 315.0743
- Mol weight: 315.28

[Reactions]
- Caffeoyl-CoA + 5-Hydroxyanthranilate <=> Avenanthramide C + CoA (R12737, EC 2.3.1.302)

[Cross-references]
- CAS: 116764-15-9
- PubChem: 497619732
